Pathway: L-methionine biosynthesis via de novo pathway
Organism: Rhizobium meliloti (strain 1021) (Ensifer meliloti) (Sinorhizobium meliloti)

Class: Amino-acid biosynthesis

Sub-pathway: O-acetyl-L-homoserine from L-homoserine
Step 1 of 1: Homoserine O-acetyltransferase, gene metAA (R03180), UniProt Q92L99, EC 2.3.1.31
  L-homoserine + acetyl-CoA = O-acetyl-L-homoserine + CoA [RHEA:13701]
  Location: Cytoplasm
  Evidence for the pathway: by sequence model
